# (7E,9E,11Z,14Z)-(5S,6S)-5,6-epoxyicosa-7,9,11,14-tetraenoate hydrolase
KEGG reaction R03057

## Equation
Leukotriene A4 + H2O <=> Leukotriene B4

## Compounds
H2O (C00001, H2O)
Leukotriene A4 (C00909, C20H30O3)
Leukotriene B4 (C02165, C20H32O4)

## Substrate-product pairs
Leukotriene A4 / Leukotriene B4 (RC00838)

## Pathways
Arachidonic acid metabolism (map00590)
Metabolic pathways (map01100)

## Enzymes
leukotriene-A4 hydrolase (EC 3.3.2.6)

## Orthologs
leukotriene-A4 hydrolase (LTA4H, K01254): human LTA4H; budding yeast LAP2; Arabidopsis AT5G13520
